Reaction: (2E,7Z,10Z)-tetradecatrienoyl-CoA (MNXM1094254) = (3E,7Z,10Z)-tetradecatrienoyl-CoA (MNXM1094257)
Not balanced or not checked.
Compounds:
- (2E,7Z,10Z)-tetradecatrienoyl-CoA (MNXM1094254; biggM:td2710coa)
- (3E,7Z,10Z)-tetradecatrienoyl-CoA (MNXM1094257; biggM:td3710coa)

The same reaction in each source database:
- BiGG: (2E,7Z,10Z)-tetradecatrienoyl-CoA = (3E,7Z,10Z)-tetradecatrienoyl-CoA

Names: Delta-3(Z)-Delta-2(E)-enoyl-CoA isomerase (14:3(3E,7Z,10Z))

Source identifiers: BiGG ECOAI143_3E7Z10Z_m
MetaNetX MNXR156121
